Valproic Acid
Meriones unguiculatus, Comparative Toxicogenomics Database, MeSH D014635

Valproic Acid results in decreased expression of protein:
- SLC17A6, SLC17A7 (PMID 16169023)
